Text mining of the figure suggests these Homo sapiens genes: DROSHA, DGCR8, AGO1, AGO4, AGO2, AGO3, CCR4

Caption: miRNA biogenesis pathway. miRNAs are transcribed by RNAPII to produce pri-miRNAs. Canonical miRNAs are processed by the endoribonuclease Drosha in partnership with its RBP partner DGCR8; mirtrons are instead processed by the spliceosome. The processed premiRNA is transported to the cytoplasm through an export complex consisting of exportin 5. The pre-miRNA is subsequently processed in the cytoplasm by another endoribonuclease Dicer in partnership with its RBP partner TRBP to form the final 21–23 nucleotide miRNA product. miR-451 is not processed by Dicer, but is rather cleaved by AGO2. Mature miRNAs (indicated in red) are then incorporated into AGO 1 through 4, forming miRNPs, also known as miRISC. miRNPs also incorporate other proteins, such as GW182. miRNPs are thought to direct miRNA mediated destabilization (i.e. through interaction with CCR4) or miRNA mediated translational repression (i.e. through interaction with ribosomes) of miRNAs without perfectly complementary mRNA targets. miRISC is thought to direct AGO2 catalyzed target mRNA cleavage of miRNA fully or nearly fully complementary mRNA targets
Paper: microRNAs in Human Cancer. Thalia A. Farazi, et al. Adv Exp Med Biol. ;774:1-20. PMC3704221, F1
Pathway figure: miRNA biogenesis pathway
